Curated chemical-gene interactions, Comparative Toxicogenomics Database
Organism: Homo sapiens

The compound results in decreased expression of mRNA:
- ABL2, ADAMTS1, ADM, AMIGO3, ANKRD10, AOC2, APLN, APOE, APOM, AQP1, ARHGAP19-SLIT1, ARHGAP23, ARRDC3-AS1, ASIC3, ATOH8, ATP1B1, BDNF, C9orf163, CA14, CALML4, CCDC198, CD7, CDH16, CEACAM19, CEMP1, CHURC1-FNTB, CKLF-CMTM1, CLDN14, CLDN4, CLN3, COBLL1, COL12A1, CP, CSMD3, CTSK, CXCR4, CYP1A1, DCUN1D2, DDR2, DKK1, DLL4, DOK7, EMID1, ENDOU, FAM110C, FAM229A, FAM95C, FGD5-AS1, FGF18, FHIT, FJX1, GAL3ST1, GLS, HSPBAP1, ID2, IFITM10, IGFL2-AS1, ITGB8, KBTBD11-OT1, KCNJ14, KIF26B, KISS1R, KLF15, KLHDC7A, KRT17, KRT7-AS, LINC01547, LINC01772, LINC-PINT, LONRF3, LRRC4C, MCM3AP-AS1, MHENCR, MINCR, MIR1343, MIR4709, MIR499A, MMP10, MT1E, NANOS1, NEURL3, NOXA1, NRSN2-AS1, NUPR1, P3R3URF-PIK3R3, PELI1, PIK3R2, PPAN-P2RY11, PPME1, PRKCE, PSG5, PSG9, PTCH1, PTGS2, RAB17, RIPOR3, SENP3, SGK1, SH2D5, SHROOM3, SLC23A3, SLC38A2, SLC5A3, SLCO4A1-AS1, SLFNL1-AS1, SLX1A, SNAPC1, SPMIP1, SPNS2, ST3GAL1, SYT8, TBC1D3H, TESC, TGFB2, TNNC1, TRIML2, TUG1, UAP1L1, UBE2F-SCLY, UCP3, UQCR11, VGF, WNT6, YPEL2, ZBED6, ZCCHC18, ZFP91, ZNF114, ZNF460 (PMID 35349355)

The compound results in increased expression of mRNA:
- ACAD11, ADPRHL1, AK9, ALDH1A3-AS1, ALKBH8, ANKAR, APOL3, ATP6V1E2, BFSP1, BLOC1S5-TXNDC5, BMAL2, BTBD8, C4orf33, CACNB4, CAPSL, CASP1, CCDC112, CCDC15, CCDC18, CD68, CDYL2, CENPH, CHROMR, CRACR2A, CXCR5, CYTH4, DDX60L, DZIP3, ENTPD3-AS1, EPHX4, ESPNL, ETV7, EVI5, FANCB, FBXO16, FGD3, G0S2, GBP1, GBP2, GBP4, GDAP1, GHET1, GLMN, H2AB2, HCST, HORMAD1, HOXA4, IFI44, IL17RD, IL18, ITGA7, KCNJ5-AS1, KIF20B, KLHL4, LINC01117, LINC01465, LIPH, LUCAT1, LY6G5C, LYNX1, LYPLAL1, MAP1A, METTL4, MIR1248, MIR1249, MIR22HG, MIR3150A, MIR3661, MIR589, MIR6514, MIR7-1, MOCS2-DT, MSANTD3-TMEFF1, MX1, NDRG4, NICN1, NIPAL4, NRSN2-AS1, NUTM2E, PALM3, PANX2, PCDHB11, PGBD4, PIR, PPP1R14B-AS1, PRNCR1, PSMG3-AS1, RAC2, RASGRP2, RGMB-AS1, RGPD6, RMRP, RNF170, RNLS, RTN1, SAMD9L, SFR1, SLC2A4, SLCO4A1-AS1, SLFNL1-AS1, SP110, STX16-NPEPL1, SYTL4, TBC1D3, TBC1D3I, TENT5A, THAP7-AS1, TNNI3, TRAF1, TRAM1L1, TREX1, TRIM69, VPS33A, XK, ZEB1-AS1, ZFP37, ZNF710-AS1, ZNF730, ZNF747, ZNF793, ZNF85, ZNF92, ZNF93 (PMID 35349355)
- DDIT3, HSP90B1, HSPA5, XBP1 (PMID 25950987)

The compound results in increased expression of protein:
- ATM, ATR, CDKN1A, CDKN1B, CHEK1, CHEK2, FAS, FASLG, TP53 (PMID 26451628)
- AGER, CASP1, IL1B, NLRP3, PYCARD, TLR2, TLR4, TLR9 (PMID 30977640)
- ATF4, DDIT3, EIF2AK3, ERN1, HSP90B1, HSPA5 (PMID 25950987)
- BAK1, BAX, BECN1, HSPB1, ULK1 (PMID 30742880)
- ICAM1, IL6, TNF, VCAM1 (PMID 35349355)

The compound results in decreased expression of protein:
- CCNA2, CCND1, CDC25A, CDK2, CDK4, CDK6 (PMID 26451628)
- NFKBIA, PPME1, TGFB2 (PMID 35349355)
- ATF6 (PMID 25950987)
- BCL2 (PMID 30742880)

The compound results in increased expression of protein modified form:
- ATM, ATR, TP53 (PMID 26451628)
- CASP1, CASP4 (PMID 30977640)
- EIF2AK3 (PMID 25950987)

The compound results in increased cleavage of protein:
- CASP12, CASP3, CASP9 (PMID 25950987)
- CASP8 (PMID 26451628)

The compound results in increased phosphorylation of protein:
- CAV1, RELA (PMID 35349355)
- EIF2S1, ERN1 (PMID 25950987)

The compound affects the expression of protein:
- DRAM1 (PMID 30742880)

Interactions in context:
- salubrinal inhibits the reaction [the compound results in increased expression of ATF4 protein] (PMID 25950987)
- Acetylcysteine inhibits the reaction [the compound results in increased expression of ATM protein] (PMID 26451628)
- Acetylcysteine inhibits the reaction [the compound results in increased expression of ATR protein] (PMID 26451628)
- TP53 protein affects the reaction [the compound results in increased expression of BAX protein] (PMID 30742880)
- the compound promotes the reaction [NLRP3 protein binds to PYCARD protein binds to CASP1 protein] (PMID 30977640)
- Acetylcysteine inhibits the reaction [the compound results in increased expression of CASP1 protein modified form] (PMID 30977640)
- benzyloxycarbonyl-valyl-alanyl-aspartyl-fluoromethane inhibits the reaction [the compound results in increased expression of CASP1 protein modified form] (PMID 30977640)
- Caspase Inhibitors inhibits the reaction [the compound results in increased expression of CASP1 protein modified form] (PMID 30977640)
- NLRP3 protein promotes the reaction [the compound results in increased expression of CASP1 protein modified form] (PMID 30977640)
- TLR4 protein promotes the reaction [the compound results in increased expression of CASP1 protein modified form] (PMID 30977640)
- Caspase Inhibitors inhibits the reaction [the compound results in increased cleavage of CASP12 protein] (PMID 25950987)
- Caspase Inhibitors inhibits the reaction [the compound results in increased cleavage of CASP3 protein] (PMID 25950987)
- pifithrin inhibits the reaction [the compound results in decreased cleavage of CASP3 protein] (PMID 26451628)
- TP53 protein promotes the reaction [the compound results in increased cleavage of CASP3 protein] (PMID 26451628)
- Caspase Inhibitors inhibits the reaction [the compound results in increased cleavage of CASP9 protein] (PMID 25950987)
- Acetylcysteine inhibits the reaction [the compound results in increased phosphorylation of CAV1 protein] (PMID 35349355)
- Ascorbic Acid inhibits the reaction [the compound results in increased phosphorylation of CAV1 protein] (PMID 35349355)
- catalase-polyethylene glycol inhibits the reaction [the compound results in increased phosphorylation of CAV1 protein] (PMID 35349355)
- CAV1 protein affects the reaction [the compound results in decreased expression of NFKBIA protein] (PMID 35349355)
- CAV1 protein affects the reaction [the compound results in decreased expression of PPME1 protein] (PMID 35349355)
- CAV1 protein affects the reaction [the compound results in decreased expression of TGFB2 protein] (PMID 35349355)
- CAV1 protein affects the reaction [the compound results in increased expression of ICAM1 protein] (PMID 35349355)
- CAV1 protein affects the reaction [the compound results in increased expression of IL1B protein] (PMID 35349355)
- CAV1 protein affects the reaction [the compound results in increased expression of IL6 protein] (PMID 35349355)
- CAV1 protein affects the reaction [the compound results in increased expression of TNF protein] (PMID 35349355)
- CAV1 protein affects the reaction [the compound results in increased expression of VCAM1 protein] (PMID 35349355)
- CAV1 protein affects the reaction [the compound results in increased phosphorylation of RELA protein] (PMID 35349355)
- polyethylene glycol-superoxide dismutase inhibits the reaction [the compound results in increased phosphorylation of CAV1 protein] (PMID 35349355)
- S-ethyl glutathione inhibits the reaction [the compound results in increased phosphorylation of CAV1 protein] (PMID 35349355)
- Vitamin E inhibits the reaction [the compound results in increased phosphorylation of CAV1 protein] (PMID 35349355)
- pifithrin inhibits the reaction [the compound results in decreased expression of CDK2 protein] (PMID 26451628)
- TP53 protein promotes the reaction [the compound results in decreased expression of CDK2 protein] (PMID 26451628)
- pifithrin inhibits the reaction [the compound results in increased expression of CDKN1A protein] (PMID 26451628)
- TP53 protein promotes the reaction [the compound results in increased expression of CDKN1A protein] (PMID 26451628)
- 1,2-bis(2-aminophenoxy)ethane N,N,N',N'-tetraacetic acid acetoxymethyl ester inhibits the reaction [the compound results in increased expression of DDIT3 protein] (PMID 25950987)
- Acetylcysteine inhibits the reaction [the compound results in increased expression of DDIT3 protein] (PMID 25950987)
- salubrinal inhibits the reaction [the compound results in increased expression of DDIT3 protein] (PMID 25950987)
- TP53 protein affects the reaction [the compound affects the expression of DRAM1 protein] (PMID 30742880)
- pifithrin inhibits the reaction [the compound results in increased expression of FAS protein] (PMID 26451628)
- TP53 protein promotes the reaction [the compound results in increased expression of FAS protein] (PMID 26451628)
- the compound results in increased expression of and affects the localization of GSDMD protein modified form (PMID 30977640)
- benzyloxycarbonyl-valyl-alanyl-aspartyl-fluoromethane inhibits the reaction [the compound results in increased expression of GSDMD protein modified form] (PMID 30977640)
- Caspase Inhibitors inhibits the reaction [the compound results in increased expression of GSDMD protein modified form] (PMID 30977640)
- GSDMD promotes the reaction [the compound results in increased expression of and results in increased secretion of IL1B protein modified form] (PMID 30977640)
- TLR4 protein promotes the reaction [the compound results in increased expression of GSDMD protein modified form] (PMID 30977640)
- the compound promotes the reaction [TP53 protein binds to HMGB1 protein] (PMID 30742880)
- the compound results in increased expression of and affects the localization of HMGB1 protein (PMID 30742880, 30977640)
- Acetylcysteine inhibits the reaction [the compound results in increased expression of HMGB1 protein] (PMID 30977640)
- HMGB1 protein affects the reaction [the compound results in increased expression of HSPB1 protein] (PMID 30742880)
- 1,2-bis(2-aminophenoxy)ethane N,N,N',N'-tetraacetic acid acetoxymethyl ester inhibits the reaction [the compound results in increased expression of HSP90B1 protein] (PMID 25950987)
- Acetylcysteine inhibits the reaction [the compound results in increased expression of HSP90B1 protein] (PMID 25950987)
- 1,2-bis(2-aminophenoxy)ethane N,N,N',N'-tetraacetic acid acetoxymethyl ester inhibits the reaction [the compound results in increased expression of HSPA5 protein] (PMID 25950987)
- Acetylcysteine inhibits the reaction [the compound results in increased expression of HSPA5 protein] (PMID 25950987)
- Acetylcysteine inhibits the reaction [the compound results in increased expression of ICAM1 protein] (PMID 35349355)
- Ascorbic Acid inhibits the reaction [the compound results in increased expression of ICAM1 protein] (PMID 35349355)
- Vitamin E inhibits the reaction [the compound results in increased expression of ICAM1 protein] (PMID 35349355)
- the compound results in increased expression of and results in increased secretion of IL1B protein modified form (PMID 30977640)
- Acetylcysteine inhibits the reaction [the compound results in increased expression of IL1B protein] (PMID 35349355)
- Acetylcysteine inhibits the reaction [the compound results in increased expression of IL1B protein modified form] (PMID 30977640)
- Ascorbic Acid inhibits the reaction [the compound results in increased expression of IL1B protein] (PMID 35349355)
- NLRP3 protein promotes the reaction [the compound results in increased expression of IL1B protein modified form] (PMID 30977640)
- pyrrolidine dithiocarbamic acid inhibits the reaction [the compound results in increased expression of IL1B protein] (PMID 35349355)
- TLR4 protein promotes the reaction [the compound results in increased expression of IL1B protein modified form] (PMID 30977640)
- Vitamin E inhibits the reaction [the compound results in increased expression of IL1B protein] (PMID 35349355)
- Acetylcysteine inhibits the reaction [the compound results in increased expression of IL6 protein] (PMID 35349355)
- Ascorbic Acid inhibits the reaction [the compound results in increased expression of IL6 protein] (PMID 35349355)
- pyrrolidine dithiocarbamic acid inhibits the reaction [the compound results in increased expression of IL6 protein] (PMID 35349355)
- Vitamin E inhibits the reaction [the compound results in increased expression of IL6 protein] (PMID 35349355)
- Acetylcysteine inhibits the reaction [the compound results in increased expression of NLRP3 protein] (PMID 30977640)
- TLR4 protein promotes the reaction [the compound results in increased expression of NLRP3 protein] (PMID 30977640)
- Acetylcysteine inhibits the reaction [the compound results in increased expression of PYCARD protein] (PMID 30977640)
- Acetylcysteine inhibits the reaction [the compound results in increased phosphorylation of RELA protein] (PMID 35349355)
- Ascorbic Acid inhibits the reaction [the compound results in increased phosphorylation of RELA protein] (PMID 35349355)
- Vitamin E inhibits the reaction [the compound results in increased phosphorylation of RELA protein] (PMID 35349355)
- Acetylcysteine inhibits the reaction [the compound results in increased expression of TNF protein] (PMID 35349355)
- Ascorbic Acid inhibits the reaction [the compound results in increased expression of TNF protein] (PMID 35349355)
- pyrrolidine dithiocarbamic acid inhibits the reaction [the compound results in increased expression of TNF protein] (PMID 35349355)
- Vitamin E inhibits the reaction [the compound results in increased expression of TNF protein] (PMID 35349355)
- the compound results in increased expression of and affects the localization of TP53 protein (PMID 30742880)
- Acetylcysteine inhibits the reaction [the compound results in increased expression of TP53 protein] (PMID 26451628)
- Acetylcysteine inhibits the reaction [the compound results in increased expression of TP53 protein modified form] (PMID 26451628)
- TP53 protein affects the reaction [the compound results in increased expression of ULK1 protein] (PMID 30742880)
- Acetylcysteine inhibits the reaction [the compound results in increased expression of VCAM1 protein] (PMID 35349355)
- Ascorbic Acid inhibits the reaction [the compound results in increased expression of VCAM1 protein] (PMID 35349355)
- Vitamin E inhibits the reaction [the compound results in increased expression of VCAM1 protein] (PMID 35349355)

Effects on cell and tissue processes:
- the compound results in increased apoptotic process, in Hep G2 Cells (PMID 30742880)
- the compound results in increased autophagy, in Hep G2 Cells (PMID 30742880)
- HMGB1 protein affects the reaction [the compound results in increased autophagy], in Hep G2 Cells (PMID 30742880)
- TP53 protein affects the reaction [the compound results in increased autophagy], in Hep G2 Cells (PMID 30742880)
- the compound affects calcium-dependent cysteine-type endopeptidase activity, in Hep G2 Cells (PMID 30742880)
- the compound results in decreased cell population proliferation, in Human Umbilical Vein Endothelial Cells (PMID 35349355)
- MIR7-1 mRNA affects the reaction [the compound results in decreased cell population proliferation], in Human Umbilical Vein Endothelial Cells (PMID 35349355)
- PPME1 protein affects the reaction [MIR7-1 mRNA affects the reaction [the compound results in decreased cell population proliferation]], in Human Umbilical Vein Endothelial Cells (PMID 35349355)
- TGFB2 protein affects the reaction [MIR7-1 mRNA affects the reaction [the compound results in decreased cell population proliferation]], in Human Umbilical Vein Endothelial Cells (PMID 35349355)
- 1,2-bis(2-aminophenoxy)ethane N,N,N',N'-tetraacetic acid acetoxymethyl ester inhibits the reaction [the compound affects cellular calcium ion homeostasis], in Hep G2 Cells (PMID 30742880)
- the compound affects cellular calcium ion homeostasis, in Hep G2 Cells (PMID 30742880)
- the compound results in increased establishment of protein localization to plasma membrane, in HeLa Cells (PMID 30977640)
- [the compound results in increased establishment of protein localization to plasma membrane] which affects the localization of GSDMD protein modified form, in HeLa Cells (PMID 30977640)
- [the compound results in decreased plasma membrane organization] which results in increased export across plasma membrane, in HeLa Cells (PMID 30977640)
- benzyloxycarbonyl-valyl-alanyl-aspartyl-fluoromethane inhibits the reaction [[the compound results in decreased plasma membrane organization] which results in increased export across plasma membrane], in HeLa Cells (PMID 30977640)
- Caspase Inhibitors inhibits the reaction [[the compound results in decreased plasma membrane organization] which results in increased export across plasma membrane], in HeLa Cells (PMID 30977640)
- GSDMD promotes the reaction [[the compound results in decreased plasma membrane organization] which results in increased export across plasma membrane], in HeLa Cells (PMID 30977640)
- Polyethylene Glycols inhibits the reaction [[the compound results in decreased plasma membrane organization] which results in increased export across plasma membrane], in HeLa Cells (PMID 30977640)
- the compound results in increased negative regulation of cell population proliferation, in HeLa Cells (PMID 30977640)
- Acetylcysteine inhibits the reaction [the compound results in increased negative regulation of cell population proliferation], in HeLa Cells (PMID 30977640)
- benzyloxycarbonyl-valyl-alanyl-aspartyl-fluoromethane inhibits the reaction [the compound results in increased negative regulation of cell population proliferation], in HeLa Cells (PMID 30977640)
- Caspase Inhibitors inhibits the reaction [the compound results in increased negative regulation of cell population proliferation], in HeLa Cells (PMID 30977640)
- GSDMD promotes the reaction [the compound results in increased negative regulation of cell population proliferation], in HeLa Cells (PMID 30977640)
- the compound results in increased negative regulation of mitotic cell cycle, in Hep G2 Cells (PMID 26451628)
- Acetylcysteine inhibits the reaction [the compound results in increased negative regulation of mitotic cell cycle], in Hep G2 Cells (PMID 26451628)
- pifithrin inhibits the reaction [the compound results in increased negative regulation of mitotic cell cycle], in Hep G2 Cells (PMID 26451628)
- TP53 protein promotes the reaction [the compound results in increased negative regulation of mitotic cell cycle], in Hep G2 Cells (PMID 26451628)
- the compound results in decreased plasma membrane organization, in HeLa Cells (PMID 30977640)
- benzyloxycarbonyl-valyl-alanyl-aspartyl-fluoromethane inhibits the reaction [the compound results in decreased plasma membrane organization], in HeLa Cells (PMID 30977640)
- Caspase Inhibitors inhibits the reaction [the compound results in decreased plasma membrane organization], in HeLa Cells (PMID 30977640)
- GSDMD promotes the reaction [the compound results in decreased plasma membrane organization], in HeLa Cells (PMID 30977640)
- Polyethylene Glycols inhibits the reaction [the compound results in decreased plasma membrane organization], in HeLa Cells (PMID 30977640)
- acetyl-aspartyl-glutamyl-valyl-aspartal inhibits the reaction [the compound results in increased positive regulation of apoptotic process], in Hep G2 Cells (PMID 26451628)
- benzyloxycarbonyl-valyl-alanyl-aspartyl-fluoromethane inhibits the reaction [the compound results in increased positive regulation of apoptotic process], in Hep G2 Cells (PMID 26451628)
- pifithrin inhibits the reaction [the compound results in increased positive regulation of apoptotic process], in Hep G2 Cells (PMID 26451628)
- the compound results in increased positive regulation of cytosolic calcium ion concentration, in Hep G2 Cells (PMID 25950987)
- the compound results in increased positive regulation of endoplasmic reticulum stress-induced intrinsic apoptotic signaling pathway, in Hep G2 Cells (PMID 25950987)
- Caspase Inhibitors inhibits the reaction [the compound results in increased positive regulation of endoplasmic reticulum stress-induced intrinsic apoptotic signaling pathway], in Hep G2 Cells (PMID 25950987)
- salubrinal inhibits the reaction [the compound results in increased positive regulation of endoplasmic reticulum stress-induced intrinsic apoptotic signaling pathway], in Hep G2 Cells (PMID 25950987)
- the compound results in increased positive regulation of endoplasmic reticulum unfolded protein response, in Hep G2 Cells (PMID 25950987)
- the compound results in increased positive regulation of extrinsic apoptotic signaling pathway via death domain receptors, in Hep G2 Cells (PMID 26451628)
- Acetylcysteine inhibits the reaction [the compound results in increased positive regulation of extrinsic apoptotic signaling pathway via death domain receptors], in Hep G2 Cells (PMID 26451628)
- TP53 protein promotes the reaction [the compound results in increased positive regulation of extrinsic apoptotic signaling pathway via death domain receptors], in Hep G2 Cells (PMID 26451628)
- the compound results in increased positive regulation of mitotic DNA damage checkpoint, in Hep G2 Cells (PMID 26451628)
- TP53 protein promotes the reaction [the compound results in increased positive regulation of mitotic DNA damage checkpoint], in Hep G2 Cells (PMID 26451628)
- the compound results in increased positive regulation of NLRP3 inflammasome complex assembly, in HeLa Cells (PMID 30977640)
- the compound results in increased positive regulation of reactive oxygen species biosynthetic process, in Hep G2 Cells (PMID 25950987)
- the compound results in increased positive regulation of reactive oxygen species biosynthetic process, in HeLa Cells (PMID 30977640)
- Acetylcysteine inhibits the reaction [the compound results in increased positive regulation of reactive oxygen species biosynthetic process], in HeLa Cells (PMID 30977640)
- the compound results in increased pyroptosis, in HeLa Cells (PMID 30977640)
- the compound affects reactive oxygen species metabolic process, in Human Umbilical Vein Endothelial Cells (PMID 35349355)
- [the compound affects reactive oxygen species metabolic process] which results in increased abundance of Reactive Oxygen Species, in Human Umbilical Vein Endothelial Cells (PMID 35349355)
- Acetylcysteine inhibits the reaction [[the compound affects reactive oxygen species metabolic process] which results in increased abundance of Reactive Oxygen Species], in Human Umbilical Vein Endothelial Cells (PMID 35349355)
- Ascorbic Acid inhibits the reaction [[the compound affects reactive oxygen species metabolic process] which results in increased abundance of Reactive Oxygen Species], in Human Umbilical Vein Endothelial Cells (PMID 35349355)
- Vitamin E inhibits the reaction [[the compound affects reactive oxygen species metabolic process] which results in increased abundance of Reactive Oxygen Species], in Human Umbilical Vein Endothelial Cells (PMID 35349355)
- the compound results in increased release of cytochrome c from mitochondria, in Hep G2 Cells (PMID 30742880)
- the compound results in decreased tube formation, in Human Umbilical Vein Endothelial Cells (PMID 35349355)
- MIR7-1 mRNA affects the reaction [the compound results in decreased tube formation], in Human Umbilical Vein Endothelial Cells (PMID 35349355)

Compound: 2,3,5-trichloro-6-phenyl-(1,4)benzoquinone (MeSH C587734)
